One subsystem of  (BioModels MODEL2408040003), a genome-scale metabolic model of an unnamed organism: 11 reactions and 9 genes.

1. 5-Hydroxyindoleacetaldehyde:oxygen oxidoreductase, EC 1.2.1.3
   H2O + NAD+ + 5_Hydroxyindoleacetaldehyde -> 2 H + Nicotinamide adenine dinucleotide reduced + 5_Hydroxyindoleacetate  (mitochondria)
   Genes: LdBPK_251160

2. 5-Hydroxyindoleacetyl ligase, EC 6.3.2.-
   5_Hydroxyindoleacetate -> 5_Hydroxyindoleacetylglycine  (cytosol)
   Genes: LdBPK_290620

3. Formylkynurenine hydrolase, EC 3.7.1.3
   H2O + L_Formylkynurenine -> L_Alanine + Formylanthranilate  (cytosol)
   Genes: LdBPK_262250

4. kynureninase, EC 3.7.1.3
   H2O + L_Kynurenine -> L_Alanine + Anthranilate  (cytosol)
   Genes: LdBPK_262250

5. kynureninase, EC 3.7.1.3
   H2O + 3 Hydroxy L kynurenine -> L_Alanine + 3_Hydroxyanthranilate  (cytosol)
   Genes: LdBPK_262250

6. 3-Hydroxyanthranilate O-methyltransferase, EC 2.1.1.-
   Methane + 3_Hydroxyanthranilate -> 2 H + 3_Methoxyanthranilate  (cytosol)
   Genes: LdBPK_231440 or LdBPK_120850

7. nitrilase, EC 3.5.5.1
   2 H2O + 3_Indoleacetonitrile -> Ammonium + Indole 3 acetate  (cytosol)
   Genes: LdBPK_262290

8. Tryptophanyl-tRNA synthetase, EC 6.1.1.2
   ATP + L_Tryptophan + tRNA_Trp -> AMP + Diphosphate + L Tryptophanyl tRNA Trp  (cytosol)
   Genes: LdBPK_290060 or LdBPK_230340

9. serotonin O-methyltransferase, EC 2.1.1.-
   Methane + Serotonin -> 3 H + 5_Methoxytryptamine  (nucleus)
   Genes: LdBPK_231440 or LdBPK_120850

10. Xanthurenic Acid N-Methyltransferase, EC 2.1.1.-
   Methane + Xanthurenate -> 2 H + 8_Methoxykynurenate  (cytosol)
   Genes: LdBPK_120850 or LdBPK_231440

11. Indole-3-pyruvate carboxylase, EC 4.1.1.74
   H + Indolepyruvate <-> CO2 + Indole 3 acetaldehyde  (cytosol)
   Genes: LdBPK_343030

Genes: LdBPK_251160, LdBPK_290620, LdBPK_262250, LdBPK_262290, LdBPK_290060, LdBPK_230340, LdBPK_231440, LdBPK_120850, LdBPK_343030

Subsystem: *Tryptophan Metabolism